Reaction: indoleacetate:L-lysine ligase (ADP-forming)
KEGG reaction R03095

[Equation]
ATP + Indole-3-acetate + L-Lysine <=> ADP + Orthophosphate + N(6)-[(Indol-3-yl)acetyl]-L-lysine

[Compounds]
  ATP (C00002, C10H16N5O13P3)
  ADP (C00008, C10H15N5O10P2)
  Orthophosphate (C00009, H3PO4)
  L-Lysine (C00047, C6H14N2O2)
  Indole-3-acetate (C00954, C10H9NO2)
  N(6)-[(Indol-3-yl)acetyl]-L-lysine (C04211, C16H21N3O3)

[Substrate-product pairs]
  ATP / ADP (RC00002)
  Indole-3-acetate / N(6)-[(Indol-3-yl)acetyl]-L-lysine (RC00090)
  L-Lysine / N(6)-[(Indol-3-yl)acetyl]-L-lysine (RC00096)

[Enzymes]
  indoleacetate---lysine synthetase (EC 6.3.2.20)

[Cross-references]
  RHEA: 14860
